ISOC2 (isochorismatase domain containing 2)
Signalling relations curated in SPIKE. Organism: Homo sapiens.

Interacts with: PDK2 (IP) [PMID 16169070]